Pathway figure: L-phenylalanine biosynthesis pathway in Escherichia coli
Paper: Metabolic engineering for the production of l-phenylalanine in Escherichia coli. Xiaozhen Liu, et al. 3 Biotech. 2019 Mar;9(3):85. PMC6385074, F1
Text mining of the figure suggests these Homo sapiens genes: PGLS, PAEP, PTCRA, TCFL5, PPY

Caption: The l-phenylalanine biosynthesis pathway in Escherichia coli
